Biotransformation rule bt0435: Thiol -> RH + H2S (EAWAG-BBD)

Aerobic Likelihood: Unlikely
EAWAG-BBD Reaction(s):
- Diethyl 2-mercaptosuccinate (CCOC(=O)CC(S)C(=O)OCC) + 2H+ + 2e- => Diethyl succinate (CCOC(=O)CCC(=O)OCC) + H2S; catalysed by no enzyme named; reference: Abo-Amer AE. Acta Microbiol Immunol Hung (2007) 54(3): 261-77.
Comments:
Reductive desulfurization of an HS-C group based on Miller et al. (1992) and Hebting et al. (2003).